Target: microtubule associated protein tau

Ligands:
- Approved drug: leucomethylthioninium (inhibitor, binding; human; PMID 25320049)
- Approved drug: flortaucipir (18F) (binding; human; PMID 26892233)
- posdinemab (antibody, binding; pKd 10.5; human; PMID 32894244)
- zagotenemab (antibody, binding; pKd 9.7; human)
- PROTAC T3 (binding; pKd 5.6; human; PROTAC degrader)
- QC-01-175 (binding; pKd 5.9; human; PROTAC degrader; PMID 30907729)